iWFL_1372: Cofactor and Prosthetic Group Biosynthesis (part 1 of 2)
Organism: Escherichia coli W
228 reactions and 190 genes.

1. Acyl-carrier protein synthase (ACPS1), EC 2.7.8.7
   Apoprotein + Coenzyme A => Acyl carrier protein + H+ + Adenosine 3',5'-bisphosphate  (cytosol)
   Genes: acpT [ECW_m3736] or acpS [ECW_m2791]
   MetaNetX MNXR95403

2. 4-amino-4-deoxychorismate synthase (ADCS), EC 2.6.1.85
   Chorismate + L-Glutamine => 4-amino-4-deoxychorismate + L-Glutamate  (cytosol)
   Genes: pabA [ECW_m3616] and pabB [ECW_m1982]
   Rhea 11672, 11675; KEGG R01716; MetaNetX MNXR95440

3. 4-aminobenzoate synthase (ADCL), EC 4.1.3.38
   4-amino-4-deoxychorismate => 4-Aminobenzoate + H+ + Pyruvate  (cytosol)
   Genes: pabC [ECW_m1204]
   Rhea 16201, 16203; KEGG R05553; MetaNetX MNXR95436

4. Dihydropteroate synthase (DHPS2), EC 2.5.1.15
   4-Aminobenzoate + 6-hydroxymethyl-dihydropterin pyrophosphate => Dihydropteroate + Diphosphate  (cytosol)
   Genes: folP [ECW_m3449]
   Rhea 19950, 19949; KEGG R03067; MetaNetX MNXR140085

5. Dihydrofolate synthase (DHFS), EC 6.3.2.12, 6.3.2.17
   ATP + Dihydropteroate + L-Glutamate => ADP + 7,8-Dihydrofolate + H+ + Phosphate  (cytosol)
   Genes: folC [ECW_m2504]
   Rhea 23585, 23587; KEGG R02237; MetaNetX MNXR140043

6. Dihydrofolate reductase (DHFR), EC 1.5.1.3
   7,8-Dihydrofolate + H+ + Nicotinamide adenine dinucleotide phosphate - reduced <=> Nicotinamide adenine dinucleotide phosphate + 5,6,7,8-Tetrahydrofolate  (cytosol)
   Genes: folM [ECW_m1771] or folA [ECW_m0048]
   Rhea 15010, 15009; KEGG R00939; MetaNetX MNXR97401

7. 1-deoxy-D-xylulose 5-phosphate synthase (DXPS), EC 2.2.1.7
   Glyceraldehyde 3-phosphate + H+ + Pyruvate => CO2 + 1-deoxy-D-xylulose 5-phosphate  (cytosol)
   Genes: dxs [ECW_m0489]
   Rhea 12605, 12607; KEGG R05636; MetaNetX MNXR97831

8. 1-deoxy-D-xylulose reductoisomerase (DXPRIi), EC 1.1.1.267
   1-deoxy-D-xylulose 5-phosphate + H+ + Nicotinamide adenine dinucleotide phosphate - reduced => 2-C-methyl-D-erythritol 4-phosphate + Nicotinamide adenine dinucleotide phosphate  (cytosol)
   Genes: dxr [ECW_m0169]
   Rhea 13720, 13717; KEGG R05688; MetaNetX MNXR97830

9. 2-C-methyl-D-erythritol 4-phosphate cytidylyltransferase (MEPCT), EC 2.7.7.60
   2-C-methyl-D-erythritol 4-phosphate + CTP + H+ => 4-(cytidine 5'-diphospho)-2-C-methyl-D-erythritol + Diphosphate  (cytosol)
   Genes: ispD [ECW_m2953]
   Rhea 13430, 13429; KEGG R05633; MetaNetX MNXR96807

10. 4-(cytidine 5'-diphospho)-2-C-methyl-D-erythritol kinase (CDPMEK), EC 2.7.1.148
   4-(cytidine 5'-diphospho)-2-C-methyl-D-erythritol + ATP => 2-phospho-4-(cytidine 5'-diphospho)-2-C-methyl-D-erythritol + ADP + H+  (cytosol)
   Genes: ispE [ECW_m1294]
   Rhea 18437, 18440; KEGG R05634; MetaNetX MNXR96558

11. 2-C-methyl-D-erythritol 2,4-cyclodiphosphate synthase (MECDPS), EC 4.6.1.12
   2-phospho-4-(cytidine 5'-diphospho)-2-C-methyl-D-erythritol => 2-C-methyl-D-erythritol 2,4-cyclodiphosphate + CMP  (cytosol)
   Genes: ispF [ECW_m2952]
   Rhea 23864, 23867; KEGG R05637; MetaNetX MNXR101424

12. 2C-methyl-D-erythritol 2,4 cyclodiphosphate dehydratase (MECDPDH5)
   2-C-methyl-D-erythritol 2,4-cyclodiphosphate + 2 Flavodoxin reduced + H+ => 2 Flavodoxin semi oxidized + 1-hydroxy-2-methyl-2-(E)-butenyl 4-diphosphate + H2O  (cytosol)
   Genes: (fldB [ECW_m3148] and ispG [ECW_m2740]) or (fldA [ECW_m0737] and ispG [ECW_m2740])
   MetaNetX MNXR101450

13. 1-hydroxy-2-methyl-2-(E)-butenyl 4-diphosphate reductase (dmpp) (DMPPS), EC 1.17.1.2
   1-hydroxy-2-methyl-2-(E)-butenyl 4-diphosphate + H+ + Nicotinamide adenine dinucleotide - reduced => Dimethylallyl diphosphate + H2O + Nicotinamide adenine dinucleotide  (cytosol)
   Genes: ispH [ECW_m0028]
   MetaNetX MNXR97524

14. Dimethylallyltranstransferase (DMATT), EC 2.5.1.1
   Dimethylallyl diphosphate + Isopentenyl diphosphate => Geranyl diphosphate + Diphosphate  (cytosol)
   Genes: ispA [ECW_m0490]
   Rhea 22410, 22409; KEGG R01658; MetaNetX MNXR97512

15. Geranyltranstransferase (GRTT), EC 2.5.1.10
   Geranyl diphosphate + Isopentenyl diphosphate => Farnesyl diphosphate + Diphosphate  (cytosol)
   Genes: ispA [ECW_m0490]
   Rhea 19361, 19364; KEGG R02003; MetaNetX MNXR99634

16. Heme O synthase (HEMEOS), EC 2.5.1.-
   Farnesyl diphosphate + H2O + Protoheme => Heme O + Diphosphate  (cytosol)
   Genes: cyoE [ECW_m0500]
   Rhea 28073, 28070; KEGG R07411; MetaNetX MNXR100596

17. Octaprenyl pyrophosphate synthase (OCTDPS), EC 2.5.1.90
   Farnesyl diphosphate + 5 Isopentenyl diphosphate => All-trans-Octaprenyl diphosphate + 5 Diphosphate  (cytosol)
   Genes: ispB [ECW_m3459]
   Rhea 27801, 27799; KEGG R09248; MetaNetX MNXR102153

18. 1,4-dihydroxy-2-naphthoate octaprenyltransferase (DHNAOT4), EC 2.5.1.74
   1,4-Dihydroxy-2-naphthoate + H+ + All-trans-Octaprenyl diphosphate => 2-Demethylmenaquinol 8 + CO2 + Diphosphate  (cytosol)
   Genes: menA [ECW_m4282]
   Rhea 30101, 30100; MetaNetX MNXR97408

19. S-adenosylmethione:2-demthylmenaquinole methyltransferase (menaquinone 8) (AMMQLT8), EC 2.1.1.163
   2-Demethylmenaquinol 8 + S-Adenosyl-L-methionine => S-Adenosyl-L-homocysteine + H+ + Menaquinol 8  (cytosol)
   Genes: ubiE [ECW_m4135]
   Rhea 30064, 30063; MetaNetX MNXR95819

20. Hydroxybenzoate octaprenyltransferase (HBZOPT), EC 2.5.1.39
   4-Hydroxybenzoate + All-trans-Octaprenyl diphosphate => 3-Octaprenyl-4-hydroxybenzoate + Diphosphate  (cytosol)
   Genes: ubiA [ECW_m4406]
   Rhea 27783, 27785; KEGG R05615; MetaNetX MNXR100566

21. Octaprenyl-hydroxybenzoate decarboxylase (OPHBDC), EC 4.1.1.98
   3-Octaprenyl-4-hydroxybenzoate + H+ => 2-Octaprenylphenol + CO2  (cytosol)
   Genes: ubiD [ECW_m4143] and ubiX [ECW_m2500]
   Rhea 27778, 27780; KEGG R04986; MetaNetX MNXR102201

22. 2-Octaprenylphenol hydroxylase (OPHHX)
   2-Octaprenylphenol + 0.5 O2 => 2-Octaprenyl-6-hydroxyphenol  (cytosol)
   Genes: ubiB [ECW_m4137]
   MetaNetX MNXR102203

23. 2-octaprenyl-6-hydroxyphenol methylase (OHPHM), EC 2.1.1.222
   2-Octaprenyl-6-hydroxyphenol + S-Adenosyl-L-methionine => 2-Octaprenyl-6-methoxyphenol + S-Adenosyl-L-homocysteine + H+  (cytosol)
   Genes: ubiG [ECW_m2427]
   Rhea 27772, 27773; KEGG R04988; MetaNetX MNXR102170

24. 2-octaprenyl-6-methoxyphenol hydroxylase (OMPHHX)
   2-Octaprenyl-6-methoxyphenol + 0.5 O2 => 2-Octaprenyl-6-methoxy-1,4-benzoquinol  (cytosol)
   Genes: ubiH [ECW_m3160]
   MetaNetX MNXR138671

25. 2-Octaprenyl-6-methoxy-benzoquinol methylase (OMBZLM), EC 2.1.1.201
   2-Octaprenyl-6-methoxy-1,4-benzoquinol + S-Adenosyl-L-methionine => 2-Octaprenyl-3-methyl-6-methoxy- 1,4-benzoquinol + S-Adenosyl-L-homocysteine + H+  (cytosol)
   Genes: ubiE [ECW_m4135]
   Rhea 27774, 27777; MetaNetX MNXR115030

26. 2-Octaprenyl-3-methyl-6-methoxy-1,4-benzoquinol hydroxylase (OMMBLHX)
   2-Octaprenyl-3-methyl-6-methoxy- 1,4-benzoquinol + 0.5 O2 => 2-Octaprenyl-3-methyl-5-hydroxy-6-methoxy-1,4-benzoquinol  (cytosol)
   Genes: ubiF [ECW_m0717]
   MetaNetX MNXR138669

27. 3-Dimethylubiquinonol 3-methyltransferase (DMQMT), EC 2.1.1.64
   2-Octaprenyl-3-methyl-5-hydroxy-6-methoxy-1,4-benzoquinol + S-Adenosyl-L-methionine => S-Adenosyl-L-homocysteine + H+ + Ubiquinol-8  (cytosol)
   Genes: ubiG [ECW_m2427]
   Rhea 28682, 28680; MetaNetX MNXR97527

28. 2-Octaprenyl-3-methyl-6-methoxy-1,4-benzoquinol hydroxylase (anaerobic) (OMMBLHX3)
   2-Octaprenyl-3-methyl-6-methoxy- 1,4-benzoquinol + 2 ATP + 3 H2O + Nicotinamide adenine dinucleotide => 2-Octaprenyl-3-methyl-5-hydroxy-6-methoxy-1,4-benzoquinol + 2 ADP + 3 H+ + Nicotinamide adenine dinucleotide - reduced + 2 Phosphate  (cytosol)
   MetaNetX MNXR138670

29. 2-octaprenyl-6-methoxyphenol hydroxylase (anaerobic) (OMPHHX3)
   2-Octaprenyl-6-methoxyphenol + 2 ATP + 3 H2O + Nicotinamide adenine dinucleotide => 2-Octaprenyl-6-methoxy-1,4-benzoquinol + 2 ADP + 3 H+ + Nicotinamide adenine dinucleotide - reduced + 2 Phosphate  (cytosol)
   MetaNetX MNXR138672

30. 2-Octaprenylphenol hydroxylase (anaerobic) (OPHHX3)
   2-Octaprenylphenol + 2 ATP + 3 H2O + Nicotinamide adenine dinucleotide => 2-Octaprenyl-6-hydroxyphenol + 2 ADP + 3 H+ + Nicotinamide adenine dinucleotide - reduced + 2 Phosphate  (cytosol)
   MetaNetX MNXR102204

31. Undecaprenyl diphosphate synthase (UDCPDPS), EC 2.5.1.31
   Farnesyl diphosphate + 8 Isopentenyl diphosphate => 8 Diphosphate + Undecaprenyl diphosphate  (cytosol)
   Genes: uppS [ECW_m0170]
   MetaNetX MNXR105043

32. Isopentenyl-diphosphate D-isomerase (IPDDI), EC 5.3.3.2
   Isopentenyl diphosphate <=> Dimethylallyl diphosphate  (cytosol)
   Genes: idi [ECW_m3142]
   Rhea 23286, 23287; KEGG R01123; MetaNetX MNXR100796

33. 1-hydroxy-2-methyl-2-(E)-butenyl 4-diphosphate reductase (ipdp) (IPDPS), EC 1.17.1.2
   1-hydroxy-2-methyl-2-(E)-butenyl 4-diphosphate + H+ + Nicotinamide adenine dinucleotide - reduced => H2O + Isopentenyl diphosphate + Nicotinamide adenine dinucleotide  (cytosol)
   Genes: ispH [ECW_m0028]
   MetaNetX MNXR100874

34. 2C-methyl-D-erythritol 2,4 cyclodiphosphate dehydratase (MECDPDH2)
   2-C-methyl-D-erythritol 2,4-cyclodiphosphate + Nicotinamide adenine dinucleotide - reduced => 1-hydroxy-2-methyl-2-(E)-butenyl 4-diphosphate + H2O + Nicotinamide adenine dinucleotide  (cytosol)
   Genes: eutB [ECW_m2669]
   MetaNetX MNXR101448

35. Pyridoxine 5'-phosphate synthase (PDX5PS)
   1-deoxy-D-xylulose 5-phosphate + Nicotinamide adenine dinucleotide + O-Phospho-4-hydroxy-L-threonine => CO2 + 2 H2O + H+ + Nicotinamide adenine dinucleotide - reduced + Pyridoxine 5'-phosphate + Phosphate  (cytosol)
   Genes: pdxA [ECW_m0052] and pdxJ [ECW_m2792]
   MetaNetX MNXR102439

36. Pyridoxine 5'-phosphate oxidase (anaerboic (PDX5PO2)
   Nicotinamide adenine dinucleotide + Pyridoxine 5'-phosphate => H+ + Nicotinamide adenine dinucleotide - reduced + Pyridoxal 5'-phosphate  (cytosol)
   MetaNetX MNXR102437

37. D-alanine transaminase (ALATA_D2)
   D-Alanine + Pyridoxal 5'-phosphate => Pyridoxamine 5'-phosphate + Pyruvate  (cytosol)
   Genes: glyA [ECW_m2777] or ltaE [ECW_m0979]
   Rhea 28565, 28562; KEGG R01147; MetaNetX MNXR95697

38. Hypothetical enyme (HYPOE), EC 3.1.3.74
   H2O + Pyridoxamine 5'-phosphate => Phosphate + Pyridoxamine  (cytosol)
   Rhea 25135, 25138; KEGG R02494; MetaNetX MNXR100763

39. Pyridoxamine kinase (PYDAMK), EC 2.7.1.35
   ATP + Pyridoxamine => ADP + H+ + Pyridoxamine 5'-phosphate  (cytosol)
   Genes: pdxK [ECW_m2647]
   Rhea 25104, 25106; KEGG R02493; MetaNetX MNXR103357

40. Pyridoxamine 5'-phosphate oxidase (PYAM5PO), EC 1.4.3.5
   H2O + O2 + Pyridoxamine 5'-phosphate => Hydrogen peroxide + Ammonium + Pyridoxal 5'-phosphate  (cytosol)
   Genes: pdxH [ECW_m1806]
   Rhea 15818, 15819; KEGG R00277; MetaNetX MNXR103355

41. Alanine transaminase (ALATA_L2)
   L-Alanine + Pyridoxal 5'-phosphate => Pyridoxamine 5'-phosphate + Pyruvate  (cytosol)
   Genes: ltaE [ECW_m0979] or glyA [ECW_m2777]
   Rhea 30025, 30026; MetaNetX MNXR95699

42. Pyridoxal 5-phosphate phosphatase (PYDXPP), EC 3.1.3.74
   H2O + Pyridoxal 5'-phosphate => Phosphate + Pyridoxal  (cytosol)
   Genes: cof [ECW_m0518] or yigL [ECW_m4128] or ybhA [ECW_m0821]
   Rhea 20536, 20535; KEGG R00173; MetaNetX MNXR103368

43. Pyridoxal kinase (PYDXK), EC 2.7.1.35
   ATP + Pyridoxal => ADP + H+ + Pyridoxal 5'-phosphate  (cytosol)
   Genes: pdxY [ECW_m1804] or pdxK [ECW_m2647]
   Rhea 10225, 10227; KEGG R00174; MetaNetX MNXR103361

44. Pyridoxine 5'-phosphate oxidase (PDX5POi), EC 1.4.3.5
   O2 + Pyridoxine 5'-phosphate => Hydrogen peroxide + Pyridoxal 5'-phosphate  (cytosol)
   Genes: pdxH [ECW_m1806]
   Rhea 15151, 15149; KEGG R00278; MetaNetX MNXR102438

45. Pyridoxine 5-phosphate phosphatase (PDXPP), EC 3.1.3.74
   H2O + Pyridoxine 5'-phosphate => Phosphate + Pyridoxine  (cytosol)
   Genes: ybhA [ECW_m0821]
   Rhea 25114, 25113; KEGG R01911; MetaNetX MNXR102440

46. Pyridoxine kinase (PYDXNK), EC 2.7.1.35
   ATP + Pyridoxine => ADP + H+ + Pyridoxine 5'-phosphate  (cytosol)
   Genes: pdxK [ECW_m2647]
   Rhea 25111, 25110; KEGG R01909; MetaNetX MNXR103362

47. Thiazole phosphate synthesis (THZPSN3)
   ATP + Dehydroglycine + 1-deoxy-D-xylulose 5-phosphate + H+ + IscS with bound sulfur + Nicotinamide adenine dinucleotide phosphate - reduced => 4-Methyl-5-(2-phosphoethyl)-thiazole + AMP + CO2 + 2 H2O + IscS sulfur acceptor protein + Nicotinamide adenine dinucleotide phosphate + Diphosphate  (cytosol)
   Genes: iscC [ECW_m2756] and thiF [ECW_m4350] and thiH [ECW_m4347] and thiI [ECW_m0492] and thiS [ECW_m4349]
   MetaNetX MNXR104861

48. Thiamine-phosphate diphosphorylase (TMPPP), EC 2.5.1.3
   2-Methyl-4-amino-5-hydroxymethylpyrimidine diphosphate + 4-Methyl-5-(2-phosphoethyl)-thiazole + H+ => Diphosphate + Thiamin monophosphate  (cytosol)
   Genes: thiE [ECW_m4351]
   Rhea 22328, 22329; KEGG R03223; MetaNetX MNXR104908

49. Thiamine-phosphate kinase (TMPK), EC 2.7.4.16
   ATP + Thiamin monophosphate => ADP + Thiamine diphosphate  (cytosol)
   Genes: thiL [ECW_m0486]
   Rhea 15913, 15916; KEGG R00617; MetaNetX MNXR104907

50. ThDP adenylyl transferase (ThDPAT), EC 2.7.7
   ADP + H+ + Thiamine diphosphate => Adenosine thiamine triphosphate + Phosphate  (cytosol)
   Rhea 35246, 35244; MetaNetX MNXR105006

51. Thiamin pyrophosphatase (TDP), EC 3.6.1.-, 3.6.1.15
   H2O + Thiamine diphosphate => H+ + Phosphate + Thiamin monophosphate  (cytosol)
   Genes: nudJ [ECW_m1242]
   Rhea 27998, 28000; KEGG R00615; MetaNetX MNXR104756

52. ISC Cysteine desulfuration (ICYSDS)
   L-Cysteine + IscS sulfur acceptor protein => L-Alanine + IscS with bound sulfur  (cytosol)
   Genes: iscC [ECW_m2756]
   MetaNetX MNXR100790

53. 8-amino-7-oxononanoate synthase (AOXSr2), EC 2.3.1.47
   L-Alanine + Pimeloyl-[acyl-carrier protein] => 8-Amino-7-oxononanoate + Acyl carrier protein + CO2  (cytosol)
   Genes: bioF [ECW_m0831]
   KEGG R10124; MetaNetX MNXR95855

54. Adenosylmethionine-8-amino-7-oxononanoate transaminase (AMAOTr), EC 2.6.1.62
   8-Amino-7-oxononanoate + S-Adenosyl-L-methionine <=> S-Adenosyl-4-methylthio-2-oxobutanoate + 7,8-Diaminononanoate  (cytosol)
   Genes: bioA [ECW_m0829]
   Rhea 16863, 16861; KEGG R03231; MetaNetX MNXR95806

55. Dethiobiotin synthase (DBTS), EC 6.3.3.3
   ATP + CO2 + 7,8-Diaminononanoate => ADP + Dethiobiotin + 3 H+ + Phosphate  (cytosol)
   Genes: bioD [ECW_m0833]
   Rhea 15807, 15808; KEGG R03182; MetaNetX MNXR97180

56. Biotin synthase (BTS5)
   [2Fe-2S] iron-sulfur cluster + S-Adenosyl-L-methionine + Dethiobiotin => [2Fe-1S] desulfurated iron-sulfur cluster + Biotin + 5'-Deoxyadenosine + H+ + L-Methionine  (cytosol)
   Genes: bioB [ECW_m0830]
   MetaNetX MNXR96344

57. ISC [2Fe-2S] regeneration (I2FE2SR)
   [2Fe-1S] desulfurated iron-sulfur cluster + IscS with bound sulfur + IscU scaffold protein => 4 H+ + IscS sulfur acceptor protein + IscU with bound [2Fe-2S] cluster  (cytosol)
   Genes: iscC [ECW_m2756] and iscU [ECW_m2755]
   MetaNetX MNXR100766

58. ISC [2Fe-2S] Synthesis II (I2FE2SS2)
   Flavin adenine dinucleotide reduced + 2 Fe2+ + 2 IscS with bound sulfur + IscU with bound [2Fe-2S] cluster => Flavin adenine dinucleotide oxidized + 6 H+ + 2 IscS sulfur acceptor protein + IscU with two bound [2Fe-2S] clusters  (cytosol)
   Genes: cyaY [ECW_m4108] and iscC [ECW_m2756] and iscU [ECW_m2755]
   MetaNetX MNXR100768

59. ISC [4Fe-4S] Reduction (I4FE4SR)
   Flavin adenine dinucleotide reduced + 2 H+ + IscU with two bound [2Fe-2S] clusters => Flavin adenine dinucleotide oxidized + IscU with bound [4Fe-4S] cluster  (cytosol)
   Genes: iscU [ECW_m2755]
   MetaNetX MNXR100770

60. ISC [4Fe-4S] Transfer (I4FE4ST)
   4 H+ + IscU with bound [4Fe-4S] cluster => [4Fe-4S] iron-sulfur cluster + IscU scaffold protein  (cytosol)
   Genes: iscA [ECW_m2754] and iscU [ECW_m2755]
   MetaNetX MNXR100771

61. Iron-sulfur cluster damage (peroxide, spontaneous) (FESD1s)
   2 [4Fe-4S] iron-sulfur cluster + Hydrogen peroxide + 2 H+ => 2 [3Fe-4S] damaged iron-sulfur cluster + 2 Iron (Fe3+) + 2 H2O  (cytosol)
   Genes: none (spontaneous)
   MetaNetX MNXR99585

62. Iron-sulfur cluster repair (FESR)
   [3Fe-4S] damaged iron-sulfur cluster + Fe2+ => [4Fe-4S] iron-sulfur cluster  (cytosol)
   Genes: ytfE [ECW_m4573]
   MetaNetX MNXR99587

63. Iron-sulfur cluster damage (nitrous oxide, spontaneous) (FESD2s)
   2 [4Fe-4S] iron-sulfur cluster + 2 H+ + 2 Nitric oxide => 2 [3Fe-4S] damaged iron-sulfur cluster + 2 Iron (Fe3+) + H2O + Nitrous oxide  (cytosol)
   Genes: none (spontaneous)
   MetaNetX MNXR99586

64. Fe(III) reduction (FE3Ri)
   Flavin adenine dinucleotide reduced + 2 Iron (Fe3+) => Flavin adenine dinucleotide oxidized + 2 Fe2+ + 2 H+  (cytosol)
   Genes: fre [ECW_m4144]
   Rhea 30155, 30157; MetaNetX MNXR99524

65. Ferrochelatase (FCLT), EC 4.99.1.1
   Fe2+ + Protoporphyrin => 2 H+ + Protoheme  (cytosol)
   Genes: hemH [ECW_m0547]
   Rhea 22585, 22586; KEGG R00310; MetaNetX MNXR99471

66. ISC [2Fe-2S] Synthesis (I2FE2SS)
   Flavin adenine dinucleotide reduced + 2 Fe2+ + 2 IscS with bound sulfur + IscU scaffold protein => Flavin adenine dinucleotide oxidized + 6 H+ + 2 IscS sulfur acceptor protein + IscU with bound [2Fe-2S] cluster  (cytosol)
   Genes: cyaY [ECW_m4108] and iscC [ECW_m2756] and iscU [ECW_m2755]
   MetaNetX MNXR100767

67. ISC [2Fe-2S] Transfer (I2FE2ST)
   4 H+ + IscU with bound [2Fe-2S] cluster => [2Fe-2S] iron-sulfur cluster + IscU scaffold protein  (cytosol)
   Genes: iscA [ECW_m2754] and iscU [ECW_m2755]
   MetaNetX MNXR100769

68. SUF [2Fe-2S] Synthesis (S2FE2SS)
   ATP + Flavin adenine dinucleotide reduced + 2 Fe2+ + H2O + SufBCD scaffold complex + 2 SufSE with bound sulfur => ADP + Flavin adenine dinucleotide oxidized + 7 H+ + Phosphate + SufBCD with bound [2Fe-2S] cluster + 2 SufSE sulfur acceptor complex  (cytosol)
   Genes: cyaY [ECW_m4108] and sufB [ECW_m1850] and sufC [ECW_m1849] and sufD [ECW_m1848] and sufE [ECW_m1846] and sufS [ECW_m1847]
   MetaNetX MNXR104150

69. SUF [2Fe-2S] Synthesis II (S2FE2SS2)
   ATP + Flavin adenine dinucleotide reduced + 2 Fe2+ + H2O + SufBCD with bound [2Fe-2S] cluster + 2 SufSE with bound sulfur => ADP + Flavin adenine dinucleotide oxidized + 7 H+ + Phosphate + SufBCD with two bound [2Fe-2S] clusters + 2 SufSE sulfur acceptor complex  (cytosol)
   Genes: cyaY [ECW_m4108] and sufB [ECW_m1850] and sufC [ECW_m1849] and sufD [ECW_m1848] and sufE [ECW_m1846] and sufS [ECW_m1847]
   MetaNetX MNXR104151

70. SUF [4Fe-4S] Reduction (S4FE4SR)
   Flavin adenine dinucleotide reduced + 2 H+ + SufBCD with two bound [2Fe-2S] clusters => Flavin adenine dinucleotide oxidized + SufBCD with bound [4Fe-4S] cluster  (cytosol)
   Genes: sufB [ECW_m1850] and sufC [ECW_m1849] and sufD [ECW_m1848]
   MetaNetX MNXR104171

71. SUF [4Fe-4S] Transfer (S4FE4ST)
   4 H+ + SufBCD with bound [4Fe-4S] cluster => [4Fe-4S] iron-sulfur cluster + SufBCD scaffold complex  (cytosol)
   Genes: sufA [ECW_m1851] and sufB [ECW_m1850] and sufC [ECW_m1849] and sufD [ECW_m1848]
   MetaNetX MNXR104172

72. Lipoate synthase (LIPOS)
   [4Fe-4S] iron-sulfur cluster + 2 S-Adenosyl-L-methionine + H+ + Nicotinamide adenine dinucleotide + Octanoate (protein bound) => [2Fe-2S] iron-sulfur cluster + 2 5'-Deoxyadenosine + 2 Fe2+ + Lipoate (protein bound) + 2 L-Methionine + Nicotinamide adenine dinucleotide - reduced  (cytosol)
   Genes: lipA [ECW_m0682]
   MetaNetX MNXR101090

73. 5'-deoxyadenosine nuclosidase (5DOAN)
   5'-Deoxyadenosine + H2O => 5'-deoxyribose + Adenine  (cytosol)
   Genes: mtn [ECW_m0156]
   Rhea 29862, 29860; MetaNetX MNXR95069

74. Sirohydrochlorin ferrochelatase (SHCHF), EC 4.99.1.4
   Fe2+ + Sirohydrochlorin => 3 H+ + Siroheme  (cytosol)
   Genes: cysG [ECW_m3624]
   Rhea 24360, 24361; KEGG R02864; MetaNetX MNXR104375

75. SUF [2Fe-2S] regeneration (S2FE2SR)
   [2Fe-1S] desulfurated iron-sulfur cluster + ATP + H2O + SufBCD scaffold complex + SufSE with bound sulfur => ADP + 5 H+ + Phosphate + SufBCD with bound [2Fe-2S] cluster + SufSE sulfur acceptor complex  (cytosol)
   Genes: sufB [ECW_m1850] and sufC [ECW_m1849] and sufD [ECW_m1848] and sufE [ECW_m1846] and sufS [ECW_m1847]
   MetaNetX MNXR104149

76. SUF [2Fe-2S] Transfer (S2FE2ST)
   4 H+ + SufBCD with bound [2Fe-2S] cluster => [2Fe-2S] iron-sulfur cluster + SufBCD scaffold complex  (cytosol)
   Genes: sufA [ECW_m1851] and sufB [ECW_m1850] and sufC [ECW_m1849] and sufD [ECW_m1848]
   MetaNetX MNXR104152

77. SUF Cysteine desulfuration (SCYSDS)
   L-Cysteine + SufSE sulfur acceptor complex => L-Alanine + SufSE with bound sulfur  (cytosol)
   Genes: sufE [ECW_m1846] and sufS [ECW_m1847]
   MetaNetX MNXR104298

78. MoaD sulfuration (nadh, assumed) (MOADSUx)
   IscS with bound sulfur + MoaD Protein with bound AMP + Nicotinamide adenine dinucleotide - reduced => AMP + IscS sulfur acceptor protein + MoaD Protein with thiocarboxylate + Nicotinamide adenine dinucleotide  (cytosol)
   Genes: iscC [ECW_m2756] and moaD [ECW_m0840]
   MetaNetX MNXR101682

79. Molybdopterin synthase (MPTS)
   Cyclic pyranopterin monophosphate + Copper + 2 MoaD Protein with thiocarboxylate => 5 H+ + 2 MoaD Protein with carboxylate + Molybdopterin  (cytosol)
   Genes: moaD [ECW_m0840] and moaE [ECW_m0841]
   MetaNetX MNXR143253

80. Molybdopterin synthase sulfurylase (MPTSS)
   ATP + H+ + MoaD Protein with carboxylate => MoaD Protein with bound AMP + Diphosphate  (cytosol)
   Genes: moeB [ECW_m0884]
   MetaNetX MNXR101736

81. Molybdopterin adenylyltransferase (MPTAT), EC 2.7.7.75
   ATP + H+ + Molybdopterin => Adenylated molybdopterin + Diphosphate  (cytosol)
   Genes: mog [ECW_m0010]
   Rhea 31333, 31334; KEGG R09726; MetaNetX MNXR101730

82. Bis-molybdenum cofactor synthase (BMOCOS)
   Molybdenum cofactor + Adenylated molybdopterin => AMP + Bis-molybdenum cofactor + Copper  (cytosol)
   Genes: moeA [ECW_m0885]
   MetaNetX MNXR138144

83. Bis-molybdopterin guanine dinucleotide synthase (single GDP) (BMOGDS1)
   Bis-molybdenum cofactor + GTP + H+ => Bis-molybdopterin mono-guanine dinucleotide + Diphosphate  (cytosol)
   Genes: mobA [ECW_m4157] or (mobA [ECW_m4157] and mobB [ECW_m4156])
   MetaNetX MNXR96315

84. Bis-molybdopterin guanine dinucleotide synthase (BMOGDS2)
   Bis-molybdopterin mono-guanine dinucleotide + GTP + H+ => Bis-molybdopterin guanine dinucleotide + Diphosphate  (cytosol)
   Genes: mobA [ECW_m4157] or (mobA [ECW_m4157] and mobB [ECW_m4156])
   MetaNetX MNXR96316

85. Tungsten bispterin cofactor synthase (BWCOS)
   Adenylated molybdopterin + Tungsten binding cofactor => AMP + Tungsten bispterin cofactor + Copper  (cytosol)
   Genes: moeA [ECW_m0885]
   MetaNetX MNXR138151

86. Tungsten bispterin guanine dinucleotide synthase (single GDP) (BWCOGDS1)
   Tungsten bispterin cofactor + GTP + H+ => Tungsten bispterin cofactor mono-guanine dinucleotide + Diphosphate  (cytosol)
   Genes: mobA [ECW_m4157] or (mobA [ECW_m4157] and mobB [ECW_m4156])
   MetaNetX MNXR96356

87. Tungsten bispterin guanine dinucleotide synthase (BWCOGDS2)
   Tungsten bispterin cofactor mono-guanine dinucleotide + GTP + H+ => Tungsten bispterin cofactor guanine dinucleotide + Diphosphate  (cytosol)
   Genes: mobA [ECW_m4157] or (mobA [ECW_m4157] and mobB [ECW_m4156])
   MetaNetX MNXR96357

88. Molybdenum cofactor synthase (MOCOS)
   2 H+ + Molybdate + Adenylated molybdopterin => AMP + Copper + H2O + Molybdenum cofactor  (cytosol)
   Genes: moeA [ECW_m0885]
   MetaNetX MNXR138626

89. Molybdopterin cytidine dinucleotide synthase (MOCDS)
   CTP + H+ + Molybdenum cofactor => Molybdopterin cytosine dinucleotide + Diphosphate  (cytosol)
   Genes: ygfJ [ECW_m3130]
   MetaNetX MNXR138625

90. Molybdopterin guanine dinucleotide synthase (MOGDS)
   GTP + H+ + Molybdenum cofactor => Molybdopterin guanine dinucleotide + Diphosphate  (cytosol)
   Genes: mobA [ECW_m4157] or (mobA [ECW_m4157] and mobB [ECW_m4156])
   MetaNetX MNXR138629

91. Tungsten pterin cofactor synthase (WCOS)
   2 H+ + Adenylated molybdopterin + Tungstate => AMP + Copper + H2O + Tungsten binding cofactor  (cytosol)
   Genes: moeA [ECW_m0885]
   MetaNetX MNXR138920

92. Thiazole phosphate synthesis (THZPSN)
   ATP + L-Cysteine + 1-deoxy-D-xylulose 5-phosphate + L-Tyrosine => 4-Hydroxy-benzyl alcohol + 4-Methyl-5-(2-phosphoethyl)-thiazole + L-Alanine + AMP + CO2 + H2O + H+ + Diphosphate  (cytosol)
   Genes: cysP [ECW_m2653] and ygaW [ECW_m2867] and (nrdH [ECW_m2870] and ygaM [ECW_m2869]) and yqjG [ECW_m3373] and ygaC [ECW_m2868]
   MetaNetX MNXR104858

93. Gamma-glutamylcysteine synthetase (GLUCYS), EC 6.3.2.2
   ATP + L-Cysteine + L-Glutamate => ADP + Gamma-L-Glutamyl-L-cysteine + H+ + Phosphate  (cytosol)
   Genes: gshA [ECW_m2887]
   Rhea 13285, 13287; KEGG R00894; MetaNetX MNXR100074

94. Glutathione synthetase (GTHS), EC 6.3.2.3
   ATP + Gamma-L-Glutamyl-L-cysteine + Glycine => ADP + Reduced glutathione + H+ + Phosphate  (cytosol)
   Genes: gshB [ECW_m3205]
   Rhea 13558, 13557; KEGG R00497; MetaNetX MNXR100450

95. Formaldehyde glutathione ligase (spontaneous) (FALGTHLs), EC 4.4.1.22
   Formaldehyde + Reduced glutathione <=> Hydroxymethylglutathione  (cytosol)
   Genes: none (spontaneous)
   Rhea 22488, 22490; KEGG R06982; MetaNetX MNXR99239

96. Formaldehyde dehydrogenase (FALDH2), EC 1.1.1.284
   Hydroxymethylglutathione + Nicotinamide adenine dinucleotide <=> S-Formylglutathione + H+ + Nicotinamide adenine dinucleotide - reduced  (cytosol)
   Genes: frmA [ECW_m0434]
   Rhea 19985, 19987; KEGG R06983; MetaNetX MNXR99237

97. S-Formylglutathione hydralase (SFGTHi), EC 3.1.2.12
   S-Formylglutathione + H2O => Formate + Reduced glutathione + H+  (cytosol)
   Genes: yeiG [ECW_m2355] or frmB [ECW_m0433]
   Rhea 14963, 14964; KEGG R00527; MetaNetX MNXR104357

98. Glutathione oxidoreductase (GTHOr), EC 1.8.1.7
   Oxidized glutathione + H+ + Nicotinamide adenine dinucleotide phosphate - reduced <=> 2 Reduced glutathione + Nicotinamide adenine dinucleotide phosphate  (cytosol)
   Genes: gor [ECW_m3759]
   Rhea 11740, 11743; KEGG R00115; MetaNetX MNXR100098

99. Glutamyl-tRNA synthetase (GLUTRS), EC 6.1.1.17, 6.1.1.24
   ATP + L-Glutamate + TRNA (Glu) => AMP + L-Glutamyl-tRNA(Glu) + Diphosphate  (cytosol)
   Genes: gltX [ECW_m2631]
   KEGG R05578; MetaNetX MNXR100295

100. Glutamyl-tRNA reductase (GLUTRR), EC 1.2.1.70
   L-Glutamyl-tRNA(Glu) + H+ + Nicotinamide adenine dinucleotide phosphate - reduced => L-Glutamate 1-semialdehyde + Nicotinamide adenine dinucleotide phosphate + TRNA (Glu)  (cytosol)
   Genes: hemA [ECW_m1296]
   KEGG R04109; MetaNetX MNXR100294

101. Glutamate-1-semialdehyde aminotransferase (G1SAT), EC 5.4.3.8
   L-Glutamate 1-semialdehyde <=> 5-Amino-4-oxopentanoate  (cytosol)
   Genes: hemL [ECW_m0151]
   Rhea 14265, 14267; KEGG R02272; MetaNetX MNXR99850

102. Porphobilinogen synthase (PPBNGS), EC 4.2.1.24
   2 5-Amino-4-oxopentanoate => 2 H2O + H+ + Porphobilinogen  (cytosol)
   Genes: hemB [ECW_m0443]
   Rhea 24064, 24066; KEGG R00036; MetaNetX MNXR103095

103. Hydroxymethylbilane synthase (HMBS), EC 2.5.1.61, 4.3.1.8
   H2O + 4 Porphobilinogen => Hydroxymethylbilane + 4 Ammonium  (cytosol)
   Genes: hemC [ECW_m4106]
   Rhea 13187, 13186; KEGG R00084; MetaNetX MNXR100658

104. Uroporphyrinogen-III synthase (UPP3S), EC 4.2.1.75
   Hydroxymethylbilane => H2O + Uroporphyrinogen III  (cytosol)
   Genes: hemD [ECW_m4105]
   Rhea 18966, 18968; KEGG R03165; MetaNetX MNXR105139

105. Uroporphyrinogen methyltransferase (UPP3MT), EC 2.1.1.107
   2 S-Adenosyl-L-methionine + Uroporphyrinogen III => 2 S-Adenosyl-L-homocysteine + Dihydrosirohydrochlorin + H+  (cytosol)
   Genes: hemX [ECW_m4104] or cysG [ECW_m3624]
   Rhea 32462, 32461; KEGG R03194; MetaNetX MNXR105137

106. Sirohydrochlorin dehydrogenase (NAD) (SHCHD2), EC 1.3.1.76
   Dihydrosirohydrochlorin + Nicotinamide adenine dinucleotide => H+ + Nicotinamide adenine dinucleotide - reduced + Sirohydrochlorin  (cytosol)
   Genes: cysG [ECW_m3624]
   Rhea 15613, 15614; KEGG R03947; MetaNetX MNXR104373

107. Sirohydrochlorin cobaltochelatase (DSCLCOCH), EC 4.99.1.3
   Co2+ + Dihydrosirohydrochlorin => Cobalt-precorrin-2 + 2 H+  (cytosol)
   Genes: ubiD [ECW_m4143]
   Rhea 26269, 26270; MetaNetX MNXR97796

108. Uroporphyrinogen decarboxylase (uroporphyrinogen III) (UPPDC1), EC 4.1.1.37
   4 H+ + Uroporphyrinogen III => 4 CO2 + Coproporphyrinogen III  (cytosol)
   Genes: hemE [ECW_m4356]
   Rhea 19868, 19865; KEGG R03197; MetaNetX MNXR105140

109. Coproporphyrinogen oxidase (O2 required) (CPPPGO), EC 1.3.3.3
   Coproporphyrinogen III + 2 H+ + O2 => 2 CO2 + 2 H2O + Protoporphyrinogen IX  (cytosol)
   Genes: hemF [ECW_m2664]
   Rhea 18257, 18258; KEGG R03220; MetaNetX MNXR96880

110. Protoporphyrinogen oxidase (aerobic) (PPPGO), EC 1.3.3.4
   1.5 O2 + Protoporphyrinogen IX => 3 H2O + Protoporphyrin  (cytosol)
   Genes: hemG [ECW_m4150]
   MetaNetX MNXR103128

111. Protoporphyrinogen oxidase (anaerobic) (PPPGO3), EC 1.3.3.4
   3 Fumarate + Protoporphyrinogen IX => Protoporphyrin + 3 Succinate  (cytosol)
   Genes: hemG [ECW_m4150]
   MetaNetX MNXR103130

112. Oxygen Independent coproporphyrinogen-III oxidase (CPPPGO2), EC 1.3.98.3, 1.3.99.22
   2 S-Adenosyl-L-methionine + Coproporphyrinogen III => 2 CO2 + 2 5'-Deoxyadenosine + 2 L-Methionine + Protoporphyrinogen IX  (cytosol)
   Genes: hemN [ECW_m4169]
   Rhea 15425, 15427; KEGG R06895; MetaNetX MNXR96881